Reaction: S-adenosyl-L-homocysteine (MNXM1102167) + 5'-deoxyadenosine (MNXM1103313) + Oxidized flavodoxin (MNXM727219) + L-methionine (MNXM738804) + 2-Demethyl-8-methylmenaquinone (MNXM741881) = 2 S-adenosyl-L-methionine (MNXM1363767) + Reduced flavodoxin (MNXM727503) + 2-Demethylmenaquinone (MNXM739529)
Not balanced or not checked.
Compounds:
- S-adenosyl-L-homocysteine (MNXM1102167; chebi:57856), C14H20N6O5S, charge 0, SMILES NC1=NC=NC2=C1N=CN2[C@@H]1O[C@H](CSCC[C@H]([NH3+])C(=O)[O-])[C@@H](O)[C@H]1O
- 5'-deoxyadenosine (MNXM1103313; chebi:17319), C10H13N5O3, charge 0, SMILES C[C@H]1O[C@@H](N2C=NC3=C2N=CN=C3N)[C@H](O)[C@@H]1O
- Oxidized flavodoxin (MNXM727219; keggC:C02869)
- L-methionine (MNXM738804; chebi:57844), C5H11NO2S, charge 0, SMILES CSCC[C@H]([NH3+])C(=O)[O-]
- 2-Demethyl-8-methylmenaquinone (MNXM741881; keggC:C22028), C21H24O2, charge 0, SMILES CC(C)=CCC/C(C)=C/CC1=CC(=O)C2=C(C)C=CC=C2C1=O
- S-adenosyl-L-methionine (MNXM1363767; chebi:59789), C15H23N6O5S, charge 1, SMILES C[S+](CC[C@H]([NH3+])C(=O)[O-])C[C@H]1O[C@@H](N2C=NC3=C2N=CN=C3N)[C@H](O)[C@@H]1O
- Reduced flavodoxin (MNXM727503; keggC:C02745)
- 2-Demethylmenaquinone (MNXM739529; keggC:C05818), C20H22O2, charge 0, SMILES CC(C)=CCC/C(C)=C/CC1=CC(=O)C2=CC=CC=C2C1=O

The same reaction in each source database:
- KEGG: 2 S-Adenosyl-L-methionine + 2-Demethylmenaquinone + Reduced flavodoxin <=> S-Adenosyl-L-homocysteine + L-Methionine + 5'-Deoxyadenosine + 2-Demethyl-8-methylmenaquinone + Oxidized flavodoxin

Names: S-adenosyl-L-methionine:2-demethylmenaquinone C8-methyltransferase; menaquinone C(8)-methyltransferase
EC numbers: 2.1.1.350 (menaquinone C(8)-methyltransferase)
Source identifiers: KEGG R12239
MetaNetX MNXR163732
